A KEGG ortholog group

## Pathways
Biofilm formation - Escherichia coli (map02026)
Biofilm formation - Vibrio cholerae (map05111)

## Functional classification
KEGG Orthology (KO) > Brite Hierarchies > Protein families: genetic information processing > Transcription machinery
Transcription machinery > Prokaryotic type > Bacterial type > RNA polymerase > Sigma factors

The ortholog described above: RNA polymerase nonessential primary-like sigma factor
KEGG ortholog K03087
Symbol: rpoS

## Genes in model organisms
Escherichia coli K-12 MG1655: rpoS
Mycobacterium tuberculosis H37Rv: sigB
Pseudomonas aeruginosa PAO1: rpoS
Synechocystis sp. PCC 6803: rpoD

## Cross-references
COG: COG0568
GO: 0016987

## References
Tanaka K et al. Heterogeneity of the principal sigma factor in Escherichia coli: the rpoS gene product, sigma 38, is a second principal sigma factor of RNA polymerase in stationary-phase Escherichia coli. Proc Natl Acad Sci U S A 90:3511-5 (1993) PMID:8475100
